dedicator of cytokinesis protein 4
KEGG ortholog K17697
Symbol: DOCK4

Pathways:
* Rap1 signaling pathway (map04015)

Functional classification:
* KEGG Orthology (KO) > Brite Hierarchies > Protein families: genetic information processing > Membrane trafficking
* KEGG Orthology (KO) > Brite Hierarchies > Protein families: signaling and cellular processes > Cilium and associated proteins
* Membrane trafficking > Others > Rho GTPase associated proteins > Rho guanine nucleotide exchange factors (GEFs)
* Cilium and associated proteins > Primary cilia and associated proteins > USH complex and associated proteins

Genes in model organisms:
* Homo sapiens (human): DOCK4
* Mus musculus (house mouse): Dock4
* Rattus norvegicus (rat): Dock4
* Danio rerio (zebrafish): dock4a, dock4b

Cross-references:
* GO: 0005085 0005096

References:
* Yajnik V et al. DOCK4, a GTPase activator, is disrupted during tumorigenesis. Cell 112:673-84 (2003) doi:10.1016/S0092-8674(03)00155-7
* Miyamoto Y and Yamauchi J. Cellular signaling of Dock family proteins in neural function. Cell Signal 22:175-82 (2010) doi:10.1016/j.cellsig.2009.09.036
